EC 2.4.2.12: nicotinamide phosphoribosyltransferase (BRENDA) (part 4 of 6)
Reaction: nicotinamide D-ribonucleotide + diphosphate = nicotinamide + 5-phospho-alpha-D-ribose 1-diphosphate
KM in Homo sapiens: 100 mM for nicotinamide [Preiss 1957]; 0.0016 mM for nicotinamide [Elliott 1982]; 0.00127 mM for nicotinamide [Rocchigiani 1992]; 0.00537 mM for 5-phospho-alpha-D-ribose 1-diphosphate [Rocchigiani 1992]; 0.000005 mM for nicotinamide (+/-0.000002 mM, in presence of 2 mM ATP the Km is 150-fold lowered, calculated from apparent KM by extrapolation to correct for inhibition by NAD+ in the continuous fluorimetric assay, pH 7.5, 200 microM PRPP, 2.8 nM NAMPT) [Burgos 2008]; 0.000235 mM for nicotinamide (+/-0.000017 mM, in presence of 2 mM phosphate, pH 7.5, 100 microM PRPP, 88 nM NAMPT, HPLC-based quantification) [Burgos 2008]; 0.00063 mM for alpha-D-5-phosphoribosyl 1-diphosphate (+/-0.00003 mM, in presence of 2 mM ATP the Km is lowered 10-fold, calculated from apparent KM by extrapolation to correct for inhibition by NAD+ in the continuous fluorimetric assay, pH 7.5, 125 nM nicotinamide, 2.2 nM NAMPT) [Burgos 2008]; 0.000855 mM for nicotinamide (+/-0.000022 mM, pH 7.5, 100 microM PRPP, 88 nM NAMPT, HPLC-based quantification) [Burgos 2008]; 0.0072 mM for alpha-D-5-phosphoribosyl 1-diphosphate (+/-0.0006 mM, pH 7.5, 1 microM nicotinamide, 88 nM NAMPT, HPLC-based quantification) [Burgos 2008]; 0.0117 mM for alpha-D-5-phosphoribosyl 1-diphosphate (+/-0.0008 mM, in presence of 2 mM phosphate, pH 7.5, 1 microM nicotinamide, 88 nM NAMPT, HPLC-based quantification) [Burgos 2008]; 0.18 mM for phosphate (+/-0.02 mM, pH 7.5, 88 nM NAMPT, HPLC-based quantification) [Burgos 2008]; 0.44 mM for ADP (+/-0.05 mM, ADP-ATP radiolabel exchange in absence of other reactants) [Burgos 2008]; 2.2 mM for ATP (+/-0.2 mM, ADP-ATP radiolabel exchange in absence of other reactants) [Burgos 2008]; 7.4 mM for ATP (+/-1.5 mM, in presence of 2 mM phosphate, pH 7.5, 100 nM nicotinamide, 50 microM PRPP, 2.2 nM NAMPT) [Burgos 2008]; 0.00051 mM for 5-phosphoribosyl 1-diphosphate (with 1 mM ATP, pH 7.5, 37°C) [Hara 2011]; 0.00122 mM for nicotinamide (with 1 mM ATP, pH 7.5, 37°C) [Hara 2011]; 0.00806 mM for nicotinamide (without ATP, pH 7.5, 37°C) [Hara 2011]; 0.0232 mM for 5-phosphoribosyl 1-diphosphate (without ATP, pH 7.5, 37°C) [Hara 2011]
kcat in Homo sapiens: 0.0003 s-1 for ATP (ATPase activity is decreased in simultaneous presence of 1 mM of substrates of forward and reverse NAMPT reaction) [Burgos 2008]; 0.00137 s-1 for nicotinamide (+/-0.00002, KM/kcat = 1600 1/M*s, pH 7.5, 100 microM PRPP, 88 nM NAMPT) [Burgos 2008]; 0.00142 s-1 for nicotinamide (+/-0.00002, in presence of 2 mM phosphate, KM/kcat = 6100 1/M*s, pH 7.5, 100 microM PRPP, 88 nM NAMPT) [Burgos 2008]; 0.00183 s-1 for ATP (ATPase (ATP hydrolysis) activity of the free NAMPT, 2 mM ATP) [Burgos 2008]; 0.00617 s-1 for ATP (ATPase activity is enhanced in presence of 1 mM nicotinamide, 2 mM ATP) [Burgos 2008]; 0.00767 s-1 for nicotinamide (+/-0.00150, in presence of 2 mM ATP the catalytic efficiency (KM/kcat = 1800000 1/M*s) is improved 1100-fold, pH 7.5, 100 microM PRPP, 88 nM NAMPT) [Burgos 2008]; 0.015 s-1 for ATP (ADP-ATP radiolabel exchange in absence of other reactants (without NMN synthesis), formation or hydrolysis of phospho-NAMPT may be rate limiting for overall NMN synthesis reaction in presence of ATP) [Burgos 2008]; 0.0183 s-1 for ATP (ATPase activity is enhanced in presence of 1 mM diphosphate, presence of PRPP and/or nicotinamide reverses stimulation by diphosphate, 2 mM ATP) [Burgos 2008]; 0.0433 s-1 for ATP (ATPase activity in presence of 1 mM imidodiphosphate (PNP) is higher than in presence of pyophosphate, 2 mM ATP) [Burgos 2008]
Specific activity in Homo sapiens: activity per g hemoglobin [Rocchigiani 1992]; 0.00213 µmol/min/mg (at 0.001 mM 5-phosphoribosyl 1-diphosphate, without ATP, pH 7.5, 37°C) [Hara 2011]; 0.0259 µmol/min/mg (at 0.050 mM 5-phosphoribosyl 1-diphosphate, without ATP, pH 7.5, 37°C) [Hara 2011]; 0.0259 µmol/min/mg (substrate 5-phosphoribosyl 1-diphosphate, without ATP, pH 7.5, 37°C) [Hara 2011]; 0.0393 µmol/min/mg (substrate nicotinamide, without ATP, pH 7.5, 37°C) [Hara 2011]; 0.0397 µmol/min/mg (substrate nicotinamide, with 1 mM ATP, pH 7.5, 37°C) [Hara 2011]; 0.0481 µmol/min/mg (at 0.050 mM 5-phosphoribosyl 1-diphosphate, with 1 mM ATP, pH 7.5, 37°C) [Hara 2011]; 0.0704 µmol/min/mg (at 0.001 mM 5-phosphoribosyl 1-diphosphate, with 1 mM ATP, pH 7.5, 37°C) [Hara 2011]; 0.0741 µmol/min/mg (substrate 5-phosphoribosyl 1-diphosphate, with 1 mM ATP, pH 7.5, 37°C) [Hara 2011]
Function in Homo sapiens: malfunction (implicated in the pathogenesis of a number of human diseases or conditions such as acute lung injury, aging, atherosclerosis, cancer, diabetes, rheumatoid arthritis and sepsis) [Zhang 2011b]; physiological function (growth factor, cytokine and nicotinamide phosphoribosyltransferase) [Zhang 2011b]; physiological function (required for de novo lipogenesis in tumor cells) [Bowlby 2012]; physiological function (the enzyme is involved in cancer) [Grolla 2016]; physiological function (nicotinamide phosphoribosyltransferase is a rate-limiting enzyme in the NAD+ salvage pathway and plays an important role in controlling the level of NAD+ and the activity of Sirt1 in the heart and the cardiomyocytes therein. The enzyme protects the heart from ischemia and reperfusion injury by stimulating Sirt1 and autophagy) [Hsu 2014]; physiological function (enzyme activity is essential for survival of resting lymphocytes) [Pittelli 2014]; malfunction (enzyme inhibition is responsible for ATP depletion, metabolic perturbation, and subsequent tumor growth inhibition) [Tan 2013]; physiological function (the enzyme catalyzes the first rate-limiting step in converting nicotinamide to NAD+, essential for cellular metabolism, energy production, and DNA repair) [Tan 2013]; malfunction (reduced enzyme expression increases endothelial cell susceptibility to tumor necrosis factor-alpha-induced apoptosis as reflected by PARP-1 cleavage and caspase-3 activation) [Oita 2018]; physiological function (enzyme overexpression serves to reduce degrees of tumor necrosis factor-alpha-induced endothelial cell apoptosis) [Oita 2018]; physiological function (the enzyme inhibits Rantes-induced Ca2+-rises and Rantes-induced migration in melanoma cells) [Torretta 2020]; metabolism (the enzyme catalyzes the rate-limiting step in NAD synthesis) [Svoboda 2019]; metabolism (enhanced enzyme expression increases cellular NAD+ concentration no more than 2fold) [Hara 2019]; physiological function (enzyme upregulation in human pulmonary artery endothelial cells is associated with pulmonary arterial hypertension progression and pulmonary vascular remodeling) [Gao 2019]; physiological function (the up-regulation of enzyme in cancer affects cell growth and survival, immune responses and inflammation, signaling, redox reactions and metabolic pathways, DNA repair and epigenetic regulation of gene expression, and invasiveness properties of tumor) [Audrito 2020]
Expression in Homo sapiens: up-regulated (increased during macrophage differentiation) [Dahl 2011]; down-regulated (enzyme expression is decreased by insulin, PI3K and AKT inhibitors, quercetin) [Grolla 2016]; up-regulated (enzyme expression is increased by Ox-LDL, CTRP3, glucose, rosiglitazone, adipocyte differentiation, ATP, LPS, CoCl2, ischaemia, OGD, anti-CD38 and differentiation in CCL, oxidative stress (H2O2), hypoxia, TNF-alpha, interleukin-1beta, starvation, and C-peptide) [Grolla 2016]; down-regulated (miR410 directly inhibits enzyme expression) [Gao 2019]; up-regulated (the enzyme is often overexpressed in tumor tissues, including in breast, gastric, pancreatic, colorectal, ovarian, prostate, thyroid and endometrial carcinomas as well as in brain tumors, sarcoma, melanoma and hematological malignancies) [Audrito 2020]
Localisation in Homo sapiens: soluble [Preiss 1957, Elliott 1982, Rocchigiani 1992]; mitochondrion [Hasmann 2003]; extracellular [Grolla 2016, Torretta 2020]; cytoplasm [Svoboda 2019]; nucleus [Svoboda 2019]
Source tissue in Homo sapiens: erythrocyte [Preiss 1957, Rocchigiani 1992]; fibroblast (diploid, GM 1362, from patient with Lesch-Nyhan disease) [Elliott 1982]; Hep-G2 cell (liver carcinoma cell line) [Hasmann 2003]; K-562 cell (leukemia cell line) [Hasmann 2003]; aorta thoracica smooth muscle (primary SMC culture stably expressing Nampt, 2.1 +/-0.3 additional population doublings constituting 34 +/-4% lifespan prolongation) [van der Veer 2007]; aorta thoracica smooth muscle (primary SMC culture, Nampt expression declines as SMC approach senescence as detected by immunoblotting using rabbit-polyclonal anti-human Nampt/Pre-B-cell colony-enhancing factor antibody) [van der Veer 2007]; HITC6 cell (SMC clonal line stably expressing Nampt, 7.1 +/-3.1 fold higher Nampt activity, 6.3 +/-0.3 additional population doublings constituting 71 +/-7% lifespan prolongation, 19 +/-2% reduction in number of senescent cells at passage 37 compared to control HITC6 cells is dependent on SIRT1 activity and associated with increased p53 degradation and protection against oxidative cell damage as response to 150 microM hydrogen peroxide) [van der Veer 2007]; HITC6 cell (SMC clonal line, Nampt expression declines as SMC approach senescence as detected by immunoblotting using rabbit-polyclonal anti-human Nampt/Pre-B-cell colony-enhancing factor antibody, 14 +/-3% of basal Nampt activity in presenescent SMC, direct relationship between Nampt activity and number of replication cycles preceeding senescence) [van der Veer 2007]; skin fibroblast (from individual with Hutchison-Gilford progeria syndrome associated with premature atherosclerosis, cell lifespan extension upon Nampt overexpression) [van der Veer 2007]; vascular smooth muscle cell [van der Veer 2007]; monocyte (isolated from total PBMCs from blood from healthy individuals) [Busso 2008]; monocyte-derived dendritic cell (from blood from healthy individuals) [Busso 2008]; peripheral blood mononuclear cell (PBMC from blood from healthy individuals) [Busso 2008]; HCT-116 cell [Beauparlant 2009, Olesen 2010, Zheng 2013a, Chen 2016, Grolla 2016, Tan 2013, Zheng 2013b, Zabka 2015]; IM-9 cell [Beauparlant 2009]; SHP-77 cell [Beauparlant 2009]; Hep-G2 cell (release of NAMPT enzyme into the cell culture supernatant occurs constitutively. HepG2 lysates and supernatants primarily contain the dimeric form of NAMPT which exhibit similar in vitro specific enzymatic activity) [Garten 2010]; hepatocyte (release of NAMPT enzyme into the cell culture supernatant occurs constitutively. In primary hepatocytes, secretion within 24 h is far higher than the cellular content, but is neither influenced by inhibitors of secretion nor by glucose, insulin or TNFalpha. In primary human hepatocytes, secreted NAMPT is less active than intracellular enzyme) [Garten 2010]
Source tissue in Homo sapiens: SH-SY5Y cell [Colombano 2010, Grolla 2016, Travelli 2019]; HEK-293T cell [Olesen 2010, Hara 2019]; NYH cell [Olesen 2010]; PC-3 cell [Olesen 2010, Bowlby 2012, Zheng 2013a, Zheng 2013b, Zabka 2015]; leukocyte [Friebe 2011]; serum [Friebe 2011]; macrophage [Dahl 2011, Grolla 2016]; brain [Zhang 2011b]; heart [Zhang 2011b, Hsu 2014]; kidney [Zhang 2011b]; liver [Zhang 2011b]; lung [Zhang 2011b]; lymphocyte [Zhang 2011b, Pittelli 2014]; pancreas [Zhang 2011b]; placenta [Zhang 2011b]; skeletal muscle [Zhang 2011b]; HeLa cell [Pittelli 2010, Grolla 2016, Asawa 2019, Zhang 2019, Torretta 2020, Hara 2019]; MT-2 cell [Pittelli 2010]; HeLa-MAGI cell [Zhang 2010]; C4-2 cell [Bowlby 2012]; DU-145 cell [Bowlby 2012, Grolla 2016, Zhang 2019]; LNCaP cell [Bowlby 2012]; PrEC cell [Bowlby 2012]; A-2780 cell [Zheng 2013a, Zheng 2014, Tan 2013, Zheng 2013b, Xu 2015, Zabka 2015]; Calu-6 cell [Zheng 2013a]; HT-1080 cell [Zheng 2013a, Zheng 2013b, Zabka 2015]; MiaPaCa cell [Zheng 2013a]; Hep-G2 cell [Chen 2016, Grolla 2016, Xu 2015, Svoboda 2019, Hara 2019]; MDA-MB-231 cell [Chen 2016, Grolla 2016, Tan 2013]; 3T3-L1 cell [Grolla 2016]; adipocyte [Grolla 2016]; amniotic epithelial cell [Grolla 2016]; B-16 cell [Grolla 2016]; breast cancer cell [Grolla 2016]; BT-549 cell [Grolla 2016]; cardiomyocyte [Grolla 2016]; cervical cancer cell [Grolla 2016]; chronic lymphocytic leukemia cell [Grolla 2016]; colorectal cancer cell [Grolla 2016]; fibroblast [Grolla 2016]; glial cell [Grolla 2016]; glioma cell [Grolla 2016]; hepatoma cell [Grolla 2016]; HIB-1B cell [Grolla 2016]; HMCB cell [Grolla 2016]; Huh-7 cell [Grolla 2016, Zhang 2019]; HUVEC cell [Grolla 2016]; LB-24_MEL cell [Grolla 2016]; leucocyte [Grolla 2016]; LS-180 cell [Grolla 2016]; MCF10A cell [Grolla 2016]; MCF7 cell [Grolla 2016]; MDA-MB-468 cell [Grolla 2016, Tan 2013, Asawa 2019]; melanocyte [Grolla 2016]; melanoma cell [Grolla 2016, Audrito 2020]; mesothelioma cell [Grolla 2016]; MeWo cell [Grolla 2016]; monocyte [Grolla 2016]; neuroblastoma cell [Grolla 2016]; neuron [Grolla 2016]; pancreatic beta cell [Grolla 2016]; pancreatic islet cell [Grolla 2016]; PC-12 cell [Grolla 2016]; peripheral blood lymphocyte [Grolla 2016]; pre-B cell [Grolla 2016]; prostate cancer cell [Grolla 2016]; sebocyte [Grolla 2016]; SK-N-BE cell [Grolla 2016]; SkMel-28 cell [Grolla 2016]; T-47D cell [Grolla 2016]; U-87 cell [Grolla 2016]; BxPC-3 cell [Tan 2013]; culture condition:McCoys 5A medium-grown cell [Tan 2013]
Source tissue in Homo sapiens: DLD-1 cell [Tan 2013]; HCC-1937 cell [Tan 2013]; HT-29 cell [Tan 2013]; SUM-149 cell [Tan 2013]; SW-480 cell [Tan 2013]; U-87MG cell [Tan 2013]; MiaPaCa-2 cell [Zheng 2013b]; 95-D cell [Xu 2015]; U2OS cell [Xu 2015]; retinal pigment epithelium cell [Zabka 2015]; lung endothelial cell [Oita 2018]; A-549 cell [Asawa 2019]; K-562 cell [Zhang 2019]; MCF-7 cell [Zhang 2019]; NCI-H1975 cell [Zhang 2019]; Caco-2 cell [Hara 2019]; HEK-293 cell [Hara 2019]; pulmonary artery endothelial cell [Gao 2019]
Post-translational modification in Homo sapiens: phosphoprotein (active phosphorylated NAMPT species neither isolated nor characterized) [Burgos 2008]; phosphoprotein (autophosphorylation can increase the activity) [Zhang 2011b]
Variants in Homo sapiens: DELTA D93 (naturally occuring mutation in CHS-828 or APO866 resistant cell lines, about 20% of wild type aczivity) [Olesen 2010]; H191R (activity reduced by about 50%) [Olesen 2010]; H191R/K342R (naturally occuring mutation in APO866 resistant cell line) [Olesen 2010]; H191R/K342R/Q388R (naturally occuring mutation in TP201565 resistant cell line) [Olesen 2010]; K342R (naturally occuring mutation, activity reduced by about 50%) [Olesen 2010]; H247A (active site residue, no detectable activity) [Zhang 2011b]; H247E (active site residue, low activity) [Zhang 2011b]; A244M (the mutation prevents inhibitor binding) [Grolla 2016]; D219A (inactive) [Grolla 2016, Svoboda 2019]; D219S (the mutation leads to a switch in substrate affinity) [Grolla 2016]; G217R (the mutation prevents inhibitor binding) [Grolla 2016]; G384A (inactive) [Grolla 2016]; H191R (the mutation prevents inhibitor binding) [Grolla 2016]; H247A (inactive) [Grolla 2016]; H247E (the inactive mutant retains the same ability as wild type enzyme in STAT-3 activation, interleukin-6 secretion, macrophage survival following endoplasmic reticulum stress, and M2-polarization) [Grolla 2016]; K342R (inactive) [Grolla 2016]; Q388R (the mutation prevents dimerization) [Grolla 2016]; R311D (the inactive mutant retains the same ability as wild type enzyme in STAT-3 activation, interleukin-6 secretion, macrophage survival following endoplasmic reticulum stress, and M2-polarization) [Grolla 2016]; R392A (the inactive mutant retains the same ability as wild type enzyme in STAT-3 activation, interleukin-6 secretion, macrophage survival following endoplasmic reticulum stress, and M2-polarization) [Grolla 2016]; S199D (the mutation prevents dimerization and leads to loss of activity) [Grolla 2016]; S200D (the mutant retains the same ability as wild type enzyme in STAT-3 activation, interleukin-6 secretion, macrophage survival following endoplasmic reticulum stress, and M2-polarization. The mutation prevents dimerization) [Grolla 2016]; D313A (inactive) [Svoboda 2019]; R311A (inactive) [Svoboda 2019]
Subunits in Homo sapiens: dimer (according to sedimentation-equilibrium measurements following ultracentrifugation of the protein solution) [Takahashi 2007b]; homodimer (two molecules in the asymmetric unit of the crystal according to Matthews coefficient Vm = 2.4 A/Da, corresponding to a solvent content of 48.5%) [Takahashi 2007b]; dimer (2 * 55000, SDS-PAGE, plus some monomer, supernatant of HepG2 cells) [Garten 2010]; monomer (1 * 55000, SDS-PAGE, plus some dimer, supernatant of HepG2 cells) [Garten 2010]; homodimer (2 * 55520, theoretic value) [Zhang 2011b]; x * 52000, immunoblot analysis [Zhang 2010]; x * 55000, SDS-PAGE [Xu 2015, Oita 2018, Svoboda 2019]; x * 52000, SDS-PAGE [Gao 2019]
Molecular weight in Homo sapiens: 55000 Da (gel filtration, part of the enzyme in supernatant of HepG2 cells) [Garten 2010]; 120000 Da (gel filtration, most of the enzyme in supernatant of HepG2 cells) [Garten 2010]; 55520 Da (2 * 55520, theoretic value) [Zhang 2011b]; 52000 Da (x * 52000, immunoblot analysis) [Zhang 2010]; 52000 Da [Hsu 2014]; 55000 Da (x * 55000, SDS-PAGE) [Xu 2015]
pH optimum in Homo sapiens: 6.8-7.6 [Preiss 1957]; 8.8 (assay at) [Hasmann 2003]; 7.5 (for both, NMN synthesis and ATP hydrolysis activity) [Burgos 2008]
pH range in Homo sapiens: 6.1-8.5 (about half-maximal activity at pH 6.1 and pH 8.5) [Preiss 1957]; 6.5-8.5 (preincubation of NAMPT for 1 h at 25 °C and various pH values in presence of 1 microM nicotinamide, 1 mM ATP, 30 nM NAMPT (NAMPT reaction started with 200 microM alpha-D-5-phosphoribosyl 1-diphosphate) or 2 mM ATP, 0.75 microM NAMPT (ATP hydrolysis)) [Burgos 2008]
Temperature optimum in Homo sapiens: 35 °C (assay at) [Preiss 1957]; 37 °C (assay at) [Elliott 1982, Rocchigiani 1992, Hasmann 2003]
pI in Homo sapiens: 6.69 (theoretic value) [Zhang 2011b]
pH stability in Homo sapiens: 6.5-8.5 (preincubation of 30 nM NAMPT for 1 h at 25 °C and various pH values, NMN synthesis: reaction started with 200 microM alpha-D-5-phosphoribosyl 1-diphosphate in presence of 1 microM nicotinamide, 1 mM ATP) [Burgos 2008]
Thermal stability in Homo sapiens: 65 °C (10 min, stable, heat treatment during purification) [Preiss 1957]; 70 °C (5 min, stable, heat treatment during purification) [Preiss 1957]
Stability in Homo sapiens: freeze-thawing inactivates [Elliott 1982]
Storage in Homo sapiens: -80°C, crude, 4-6 months [Elliott 1982]; 4°C, crude, inactivation overnight [Elliott 1982]; -70°C, in crude erythrocyte lysates, at least 30 days [Rocchigiani 1992]
Crystal structure in Homo sapiens: crystallization of recombinant human NMPRTase in the free form, sitting-drop vapour-diffusion method, hanging-drop vapour-diffusion method, crystal quality is improved by successive use of the microseeding technique. The resultant crystals diffract to 2.0 A resolution. These crystals belongs to space group P2(1), with unit-cell parameters a = 60.56, b = 106.40, c = 82.78 A [Takahashi 2007a]; crystal structures at up to 2.1 A resolution of NMPRTase, alone and in complex with the reaction product nicotinamide mononucleotide or the inhibitor FK866. Crystals of the selenomethionyl free enzyme of human NMPRTase (F132M I151M double mutant) are grown with the sitting drop vapor diffusion method at 22°C. Crystals of wild-type human NMPRTase in complex with NMN are obtained at 22°C by sitting drop vapor diffusion [Khan 2006]; apo enzyme, diffraction of third crystals at 2 A resolution at -174°C, crystals belong to space group P2(1) with unit-cell parameters a = 60.56 A, b = 106.40 A, c =82.78 A, beta = 96.50°, technique: 1 microlitre of 10 mg/ml protein solution to 1 microlitre reservoir solution (38% pentaerytritol propoxylate (5/4 PO/OH) and 200 mM KCl pH 9) one week at 4°C, generation of first crystals by hanging-drop vapour diffusion (Index HT screening kit), generation of second crystals by microseeding: reservoir solution contained crushed first crystals, generation of third crystals by Repeated Seeding Technique: reservoir solution contained crushed second crystals [Takahashi 2007b]; crystal structures of the enzyme in the free form and bound to nicotinamide and 5-phospho-alpha-D-ribose 1-diphosphate at the resolution of 2.0 A to 2.2 A are essentially identical to that of the complex with nicotinamide mononucleotide, except for some variations that can facilitate the substitution reaction by fixing the nucleophile and the leaving group for the requisite inversion of configuration at the C1-carbon of the ribose ring. In the active site near the C1-atom of the bound 5-phospho-alpha-D-ribose 1-diphosphate or nicotinamide mononucleotide, there is neither negatively charged group nor waterproof environment necessary to support the feasibility of a ribo-oxocarbocation intermediate inherent in the SN1 mechanism [Takahashi 2010]
Cloning in Homo sapiens: expression in Escherichia coli BL21 [Takahashi 2007a]; a retroviral gene delivery system is used to generate human cells stably overexpressing Nampt. Introducing the Nampt gene into aging human SMCs delays senescence and substantially lengthened cell lifespan, together with enhanced resistance to oxidative stress [van der Veer 2007]; in pQCXIP-IHRES-PURO for retroviral delivery and stable overexpression in Phoenix-amphotropic retrovirus packaging cell line [van der Veer 2007]; expression in Escherichia coli [Khan 2006]; cDNA into pGEX6p1 for expression in Escherichia coli BL21 (DE) as glutathione S-transferase (GST) tagged fusion protein [Takahashi 2007b]; chemically synthesised DNA (DNA 2.0) in pBAD DEST 49 for expression in Escherichia coli BL21 (DE3)-pLys [Burgos 2008]; expressed in Escherichia coli Rosetta 2 (DE3) [Olesen 2010]; expressed in Mus musculus [Hsu 2014]; expressed in Escherichia coli BL21(DE3) cells [Torretta 2020]
Purification in Homo sapiens: partial [Preiss 1957]; partially frim K-562 leukemic cells [Hasmann 2003]; lysis of bacteria by ultrasonification in presence of 1 mM phenylmethylsulfonylfluorid (PMSF) and 1 mM dithiothreitol (DTT), ultracentrifugation, supernatant applied to glutathione Sepharose 4B beads and washed, cleavage of glutathione S-transferase (GST) tag by PreScission Protease, purification by gel-filtration chromatography in Tris-HCl pH 8.5, 150 mM NaCl, 1 mM DTT, concentration to 10 mg/ml by ultrafiltration on Microcon YM-10, stored at 4°C [Takahashi 2007b]; lysis of bacteria by French press, elution from Ni-NTA column by 100 and 200 mM imidazole, concentration and desalting, elution from HiLoad Superdex 200GP 26/60 column with 100 mM HEPES pH 7.5, 100 mM NaCl, 10 mM beta-mercaptoethanol, concentrated to 50-75 mg/ml, kept frozen [Burgos 2008]; immobilized metal ion affinity chromatography (Ni2+) [Olesen 2010]; Ni-NTA resin column chromatography [Torretta 2020]
Application in Homo sapiens: pharmacology (enzyme is a potential target for development of anticancer drugs) [Hasmann 2003]; medicine (longevity enzyme for human SMCs) [van der Veer 2007]; drug development (inhibitor-soaking experiments) [Takahashi 2007b]; pharmacology (NAMPT inhibition might have therapeutic efficacy in immune-mediated inflammatory diseases through impact on inflammatory cytokine secretion by leukocytes) [Busso 2008]; medicine (a dose of 75 mg/kg GMX1777, i.e. 1-[2-(2-(2-(2-methoxyethoxy)-ethoxy)ethoxy)-ethoxy-carbonyloxymethyl]-4-[N'-cyano-N''-(6-(4-chlorophenyl)-hexyl)-N-guanidino]pyridinium chloride, prodrug of GMX1778, administered over a 24 h intravenous infusion causes tumor regression in the IM-9 model, the SHP-77 model, and HCT-116 model. A 72 h continuous intravenous infusion is also effective in the IM-9 model, but is associated with smaller therapeutic index) [Beauparlant 2009]; medicine (specific inhibition of enzyme transport into the nucleus might be a potential avenue for managing cancer) [Svoboda 2019]; medicine (the enzyme is a therapeutic target in metastatic melanoma) [Audrito 2020]

References:
[Preiss 1957] Preiss, J.; Handler, P. Enzymatic synthesis of nicotinamide mononucleotide (1957), J. Biol. Chem., 225, 759-770.
[Elliott 1982] Elliott, G.C.; Rechsteiner, M.C. Evidence for a physiologically active nicotinamide phosphoribosyltransferase in cultured human fibroblasts (1982), Biochem. Biophys. Res. Commun., 104, 996-1002.
[Rocchigiani 1992] Rocchigiani, M.; Micheli, V.; Duley, J.A.; Simmonds, H.A. Determination of nicotinamide phosphoribosyltransferase activity in human erythrocytes: high-performance liquid chromatography-linked method (1992), Anal. Biochem., 205, 334-336.
[Hasmann 2003] Hasmann, M.; Schemainda, I. FK866, a highly specific noncompetitive inhibitor of nicotinamide phosphoribosyltransferase, represents a novel mechanism for induction of tumor cell apoptosis (2003), Cancer Res., 63, 7436-7442.
[Takahashi 2007a] Takahashi, R.; Nakamura, S.; Yoshida, T.; Kobayashi, Y.; Ohkubo, T. Crystallization of human nicotinamide phosphoribosyltransferase (2007), Acta Crystallogr. Sect. F, F63, 375-377.
[van der Veer 2007] van der Veer, E.; Ho, C.; ONeil, C.; Barbosa, N.; Scott, R.; Cregan, S.P.; Pickering, J.G. Extension of human cell lifespan by nicotinamide phosphoribosyltransferase (2007), J. Biol. Chem., 282, 10841-10845.
[Khan 2006] Khan, J.A.; Tao, X.; Tong, L. Molecular basis for the inhibition of human NMPRTase, a novel target for anticancer agents (2006), Nat. Struct. Mol. Biol., 13, 582-588.
[Takahashi 2007b] Takahashi, R.; Nakamura, S.; Yoshida, T.; Kobayashi, Y.; Ohkubo, T. Crystallization of human nicotinamide phosphoribosyltransferase (2007), Acta Crystallogr. Sect. F, 63, 375-377.
[Burgos 2008] Burgos, E.S.; Schramm, V.L. Weak Coupling of ATP Hydrolysis to the Chemical Equilibrium of Human Nicotinamide Phosphoribosyltransferase (2008), Biochemistry, 47, 11086-11096.
[Busso 2008] Busso, N.; Karababa, M.; Nobile, M.; Rolaz, A.; Van Gool, F.; Galli, M.; Leo, O.; So, A.; De Smedt, T. Pharmacological inhibition of nicotinamide phosphoribosyltransferase/visfatin enzymatic activity identifies a new inflammatory pathway linked to NAD (2008), PLoS ONE, 3, e2267.
[Beauparlant 2009] Beauparlant, P.; Bedard, D.; Bernier, C.; Chan, H.; Gilbert, K.; Goulet, D.; Gratton, M.O.; Lavoie, M.; Roulston, A.; Turcotte, E.; Watson, M. Preclinical development of the nicotinamide phosphoribosyl transferase inhibitor prodrug GMX1777 (2009), Anticancer Drugs, 20, 346-354.
[Garten 2010] Garten, A.; Petzold, S.; Barnikol-Oettler, A.; Koerner, A.; Thasler, W.E.; Kratzsch, J.; Kiess, W.; Gebhardt, R. Nicotinamide phosphoribosyltransferase (NAMPT/PBEF/visfatin) is constitutively released from human hepatocytes (2010), Biochem. Biophys. Res. Commun., 391, 376-381.
[Takahashi 2010] Takahashi, R.; Nakamura, S.; Nakazawa, T.; Minoura, K.; Yoshida, T.; Nishi, Y.; Kobayashi, Y.; Ohkubo, T. Structure and reaction mechanism of human nicotinamide phosphoribosyltransferase (2010), J. Biochem., 147, 95-107.
[Colombano 2010] Colombano, G.; Travelli, C.; Galli, U.; Caldarelli, A.; Chini, M.G.; Canonico, P.L.; Sorba, G.; Bifulco, G.; Tron, G.C.; Genazzani, A.A. A novel potent nicotinamide phosphoribosyltransferase inhibitor synthesized via click chemistry (2010), J. Med. Chem., 53, 616-623.
[Olesen 2010] Olesen, U.; Petersen, J.; Garten, A.; Kiess, W.; Yoshino, J.; Imai, S.; Christensen, M.; Fristrup, P.; Thougaard, A.; Björkling, F.; Jensen, P.; Nielsen, S.; Sehested, M. Target enzyme mutations are the molecular basis for resistance towards pharmacological inhibition of nicotinamide phosphoribosyltransferase (2010), BMC Cancer, 10, 677.
[Friebe 2011] Friebe, D.; Neef, M.; Kratzsch, J.; Erbs, S.; Dittrich, K.; Garten, A.; Petzold-Quinque, S.; Blueher, S.; Reinehr, T.; Stumvoll, M.; Blueher, M.; Kiess, W.; Koerner, A. Leucocytes are a major source of circulating nicotinamide phosphoribosyltransferase (NAMPT)/pre-B cell colony (PBEF)/visfatin linking obesity and inflammation in humans (2011), Diabetologia, 54, 1200-1211.
[Dahl 2011] Dahl, T.; Ranheim, T.; Holm, S.; Berge, R.; Aukrust, P.; Halvorsen, B. Nicotinamide phosphoribosyltransferase and lipid accumulation in macrophages (2011), Eur. J. Clin. Invest., 41, 1098-1104.
[Zhang 2011b] Zhang, L.Q.; Heruth, D.P.; Ye, S.Q. Nicotinamide phosphoribosyltransferase in human diseases (2011), J. Bioanal. Biomed., 3, 13-25.
[Pittelli 2010] Pittelli, M.; Formentini, L.; Faraco, G.; Lapucci, A.; Rapizzi, E.; Cialdai, F.; Romano, G.; Moneti, G.; Moroni, F.; Chiarugi, A. Inhibition of nicotinamide phosphoribosyltransferase: cellular bioenergetics reveals a mitochondrial insensitive NAD pool (2010), J. Biol. Chem., 285, 34106-34114.
[Zhang 2010] Zhang, H.S.; Sang, W.W.; Wang, Y.O.; Liu, W. Nicotinamide phosphoribosyltransferase/sirtuin 1 pathway is involved in human immunodeficiency virus type 1 Tat-mediated long terminal repeat transactivation (2010), J. Cell. Biochem., 110, 1464-1470.
[Hara 2011] Hara, N.; Yamada, K.; Shibata, T.; Osago, H.; Tsuchiya, M. Nicotinamide phosphoribosyltransferase/visfatin does not catalyze nicotinamide mononucleotide formation in blood plasma (2011), PLoS ONE, 6, e22781.
[Bowlby 2012] Bowlby, S.C.; Thomas, M.J.; D'Agostino, R.B.; Kridel, S.J. Nicotinamide phosphoribosyl transferase (Nampt) is required for de novo lipogenesis in tumor cells (2012), PLoS ONE, 7, e40195.
[Zheng 2013a] Zheng, X.; Bair, K.W.; Bauer, P.; Baumeister, T.; Bowman, K.K.; Buckmelter, A.J.; Caligiuri, M.; Clodfelter, K.H.; Feng, Y.; Han, B.; Ho, Y.C.; Kley, N.; Li, H.; Liang, X.; Liederer, B.M.; Lin, J.; Ly, J.; OBrien, T.; Oeh, J.; Oh, A.; Reynolds, D.J.; Sampath, D.; Sharma, G.; Skelton, N.; Smith, C.C.; Tremayne, J. Identification of amides derived from 1H-pyrazolo[3,4-b]pyridine-5-carboxylic acid as potent inhibitors of human nicotinamide phosphoribosyltransferase (NAMPT) (2013), Bioorg. Med. Chem. Lett., 23, 5488-5497.
[Zheng 2014] Zheng, X.; Baumeister, T.; Buckmelter, A.J.; Caligiuri, M.; Clodfelter, K.H.; Han, B.; Ho, Y.C.; Kley, N.; Lin, J.; Reynolds, D.J.; Sharma, G.; Smith, C.C.; Wang, Z.; Dragovich, P.S.; Oh, A.; Wang, W.; Zak, M.; Wang, Y.; Yuen, P.W.; Bair, K.W. Discovery of potent and efficacious cyanoguanidine-containing nicotinamide phosphoribosyltransferase (Nampt) inhibitors (2014), Bioorg. Med. Chem. Lett., 24, 337-343.
[Chen 2016] Chen, W.; Dong, G.; He, S.; Xu, T.; Wang, X.; Liu, N.; Zhang, W.; Miao, C.; Sheng, C. Identification of benzothiophene amides as potent inhibitors of human nicotinamide phosphoribosyltransferase (2016), Bioorg. Med. Chem. Lett., 26, 765-768.
[Grolla 2016] Grolla, A.A.; Travelli, C.; Genazzani, A.A.; Sethi, J.K. Extracellular nicotinamide phosphoribosyltransferase, a new cancer metabokine (2016), Br. J. Pharmacol., 173, 2182-2194.
[Hsu 2014] Hsu, C.P.; Yamamoto, T.; Oka, S.; Sadoshima, J. The function of nicotinamide phosphoribosyltransferase in the heart (2014), DNA Repair, 23, 64-68.
[Pittelli 2014] Pittelli, M.; Cavone, L.; Lapucci, A.; Oteri, C.; Felici, R.; Niccolai, E.; Amedei, A.; Chiarugi, A. Nicotinamide phosphoribosyltransferase (NAMPT) activity is essential for survival of resting lymphocytes (2014), Immunol. Cell Biol., 92, 191-199.
[Tan 2013] Tan, B.; Young, D.; Lu, Z.; Wang, T.; Meier, T.; Shepard, R.; Roth, K.; Zhai, Y.; Huss, K.; Kuo, M.; Gillig, J.; Parthasarathy, S.; Burkholder, T.; Smith, M.; Geeganage, S.; Zhao, G. Pharmacological inhibition of nicotinamide phosphoribosyltransferase (NAMPT), an enzyme essential for NAD+ biosynthesis, in human cancer cells: Metabolic basis and potential clinical implications (2013), J. Biol. Chem., 288, 3500-3511.
[Zheng 2013b] Zheng, X.; Bauer, P.; Baumeister, T.; Buckmelter, A.J.; Caligiuri, M.; Clodfelter, K.H.; Han, B.; Ho, Y.C.; Kley, N.; Lin, J.; Reynolds, D.J.; Sharma, G.; Smith, C.C.; Wang, Z.; Dragovich, P.S.; Gunzner-Toste, J.; Liederer, B.M.; Ly, J.; OBrien, T.; Oh, A.; Wang, L.; Wang, W.; Xiao, Y.; Zak, M.; Zhao, G.; Yue, Y.u.e.n. Structure-based discovery of novel amide-containing nicotinamide phosphoribosyltransferase (NAMPT) inhibitors (2013), J. Med. Chem., 56, 6413-6433.
[Xu 2015] Xu, T.Y.; Zhang, S.L.; Dong, G.Q.; Liu, X.Z.; Wang, X.; Lv, X.Q.; Qian, Q.J.; Zhang, R.Y.; Sheng, C.Q.; Miao, C.Y. Discovery and characterization of novel small-molecule inhibitors targeting nicotinamide phosphoribosyltransferase (2015), Sci. Rep., 5, 10043.
[Zabka 2015] Zabka, T.S.; Singh, J.; Dhawan, P.; Liederer, B.M.; Oeh, J.; Kauss, M.A.; Xiao, Y.; Zak, M.; Lin, T.; McCray, B.; La, N.; Nguyen, T.; Beyer, J.; Farman, C.; Uppal, H.; Dragovich, P.S.; OBrien, T.; Sampath, D.; Misner, D.L. Retinal toxicity, in vivo and in vitro, associated with inhibition of nicotinamide phosphoribosyltransferase (2015), Toxicol. Sci., 144, 163-172.
[Oita 2018] Oita, R.C.; Camp, S.M.; Ma, W.; Ceco, E.; Harbeck, M.; Singleton, P.; Messana, J.; Sun, X.; Wang, T.; Garcia, J.G.N. Novel mechanism for nicotinamide phosphoribosyltransferase inhibition of TNF-alpha-mediated apoptosis in human lung endothelial cells (2018), Am. J. Respir. Cell Mol. Biol., 59, 36-44 .
[Asawa 2019] Asawa, Y.; Katsuragi, K.; Sato, A.; Yoshimori, A.; Tanuma, S.I.; Nakamura, H. Structure-based drug design of novel carborane-containing nicotinamide phosphoribosyltransferase inhibitors (2019), Bioorg. Med. Chem., 27, 2832-2844 .
[Zhang 2019] Zhang, K.; Ni, Y.; Chen, J.; Tu, Z.; Wu, X.; Chen, D.; Yao, H.; Jiang, S. Discovery of trans-3-(pyridin-3-yl)acrylamide-derived sulfamides as potent nicotinamide phosphoribosyltransferase (NAMPT) inhibitors for the potential treatment of cancer (2019), Bioorg. Med. Chem. Lett., 29, 1502-1506 .
[Torretta 2020] Torretta, S.; Colombo, G.; Travelli, C.; Boumya, S.; Lim, D.; Genazzani, A.A.; Grolla, A.A. The cytokine nicotinamide phosphoribosyltransferase (eNAMPT; PBEF; visfatin) acts as a natural antagonist of C-C chemokine receptor type 5 (CCR5) (2020), Cells, 9, 496 .
[Travelli 2019] Travelli, C.; Aprile, S.; Mattoteia, D.; Colombo, G.; Clemente, N.; Scanziani, E.; Terrazzino, S.; Alisi, M.A.; Polenzani, L.; Grosa, G.; Genazzani, A.A.; Tron, G.C.; Galli, U. Identification of potent triazolylpyridine nicotinamide phosphoribosyltransferase (NAMPT) inhibitors bearing a 1,2,3-triazole tail group (2019), Eur. J. Med. Chem., 181, 111576 .
[Svoboda 2019] Svoboda, P.; Krizova, E.; Sestakova, S.; Vapenkova, K.; Knejzlik, Z.; Rimpelova, S.; Rayova, D.; Volfova, N.; Krizova, I.; Rumlova, M.; Sykora, D.; Kizek, R.; Haluzik, M.; Zidek, V.; Zidkova, J.; Skop, V. Nuclear transport of nicotinamide phosphoribosyltransferase is cell cycle-dependent in mammalian cells, and its inhibition slows cell growth (2019), J. Biol. Chem., 294, 8676-8689 .
[Hara 2019] Hara, N.; Osago, H.; Hiyoshi, M.; Kobayashi-Miura, M.; Tsuchiya, M. Quantitative analysis of the effects of nicotinamide phosphoribosyltransferase induction on the rates of NAD+ synthesis and breakdown in mammalian cells using stable isotope-labeling combined with mass spectrometry (2019), PLoS ONE, 14, e0214000 .
[Gao 2019] Gao, H.; Chen, J.; Chen, T.; Wang, Y.; Song, Y.; Dong, Y.; Zhao, S.; Machado, R.F. MicroRNA410 inhibits pulmonary vascular remodeling via regulation of nicotinamide phosphoribosyltransferase (2019), Sci. Rep., 9, 9949 .
[Audrito 2020] Audrito, V.; Manago, A.; Gaudino, F.; Deaglio, S. Targeting metabolic reprogramming in metastatic melanoma The key role of nicotinamide phosphoribosyltransferase (NAMPT) (2020), Semin. Cell Dev. Biol., 98, 192-201 .